A KEGG ortholog group

Functional classification
- KEGG Orthology (KO) > Brite Hierarchies > Protein families: genetic information processing > Ubiquitin system
- Ubiquitin system > Ubiquitin ligases (E3) > Multi subunit Ring-finger type E3 > KPC complex

This ortholog is Kip1 ubiquitination-promoting complex protein 2.
KEGG ortholog K12174
Symbol: KPC2, UBAC1

Genes in model organisms
- Homo sapiens (human): UBAC1
- Mus musculus (house mouse): Ubac1
- Drosophila melanogaster (fruit fly): Kpc2
- Rattus norvegicus (rat): Ubac1
- Danio rerio (zebrafish): ubac1

References
- Kotoshiba S et al. Molecular dissection of the interaction between p27 and Kip1 ubiquitylation-promoting complex, the ubiquitin ligase that regulates proteolysis of p27 in G1 phase. J Biol Chem 280:17694-700 (2005) doi:10.1074/jbc.M500866200
